Reaction: H(+) (MNXM1) + 19-epi-Cathenamine (MNXM6653) + NADPH (MNXM738702) = NADP(+) (MNXM5) + 19-epi-Ajmalicine (MNXM9726)
Mass and charge balanced.
Compounds:
- H(+) (MNXM1; mnx:PROTON), H, charge 1, SMILES [H+]
- 19-epi-Cathenamine (MNXM6653; chebi:802), C21H22N2O3, charge 0, SMILES COC(=O)C1=CO[C@H](C)C2=CN3CCC4=C(NC5=CC=CC=C54)[C@@H]3C[C@H]12
- NADPH (MNXM738702; chebi:57783), C21H26N7O17P3, charge -4, SMILES NC(=O)C1=CN([C@@H]2O[C@H](COP(=O)([O-])OP(=O)([O-])OC[C@H]3O[C@@H](N4C=NC5=C4N=CN=C5N)[C@H](OP(=O)([O-])[O-])[C@@H]3O)[C@@H](O)[C@H]2O)C=CC1
- NADP(+) (MNXM5; chebi:58349), C21H25N7O17P3, charge -3, SMILES NC(=O)C1=CC=C[N+]([C@@H]2O[C@H](COP(=O)([O-])OP(=O)([O-])OC[C@H]3O[C@@H](N4C=NC5=C4N=CN=C5N)[C@H](OP(=O)([O-])[O-])[C@@H]3O)[C@@H](O)[C@H]2O)=C1
- 19-epi-Ajmalicine (MNXM9726; chebi:801), C21H24N2O3, charge 0, SMILES COC(=O)C1=CO[C@H](C)[C@H]2CN3CCC4=C(NC5=CC=CC=C54)[C@@H]3C[C@H]12

The same reaction in each source database:
- KEGG: 19-epi-Cathenamine + NADPH + H+ <=> 19-epi-Ajmalicine + NADP+
- ModelSEED: NADPH + 2 H+ + 19-epi-Cathenamine = NADP + 19-epi-Ajmalicine

Names: R05874

Source identifiers: KEGG R05874, ModelSEED rxn04105
MetaNetX MNXR109905
